two linked disacharide tripeptide murein units (uncrosslinked, middle of chain) (cpd15501) in ModelSEED biochemistry

formula C68H106N12O39, charge -4, mass 1696.0; SMILES CC(=O)N[C@@H]1[C@@H](O[C@H](C)C(=O)N[C@@H](C)C(=O)N[C@H](CCC(=O)N[C@@H](CCC[C@@H]([NH3+])C(=O)[O-])C(=O)[O-])C(=O)[O-])[C@H](O[C@@H]2O[C@H](CO)[C@@H](OC3O[C@H](CO)[C@@H](O[C@@H]4O[C@H](CO)[C@@H](O)[C@H](O)[C@H]4NC(C)=O)[C@H](O[C@H](C)C(=O)N[C@@H](C)C(=O)N[C@H](CCC(=O)N[C@@H](CCC[C@@H]([NH3+])C(=O)[O-])C(=O)[O-])C(=O)[O-])[C@H]3NC(C)=O)[C@H](O)[C@H]2NC(C)=O)[C@@H](CO)O[C@@H]1O; InChIKey LCEXDECLMDTYFT-ZEVGAKEDSA-J

Synonyms: [N-acetylglucosamine-N-acetylmuramoyl-L-alanyl-gamma-D-glutamyl-meso-diaminopimelate]2; a peptidoglycan dimer with tripeptide stems (meso-diaminopimelate containing); peptidoglycan dimer with tripeptide stems (meso-diaminopimelate containing); two linked disaccharide tripeptide murein units (uncrosslinked, middle of chain)

MetaCyc CPD0-2272; BiGG murein3p3p

Formed in:
- H2O + two linked disacharide tetrapeptide and tripeptide murein units (uncrosslinked, middle of chain) <=> D-Alanine + two linked disacharide tripeptide murein units (uncrosslinked, middle of chain) (rxn08929, EC 3.4.17.13)
Consumed in:
- two linked disacharide tripeptide murein units (uncrosslinked, middle of chain) => 2 H2O + two disacharide linked murein units, tripeptide crosslinked tripeptide (A2pm->A2pm) (middle of chain) (rxn08931)
- two linked disacharide tripeptide murein units (uncrosslinked, middle of chain) => H2O + 2 N-Acetyl-D-glucosamine(anhydrous)N-Acetylmuramyl-tripeptide (rxn08939)